Pathway figure: KRAS mutant colorectal cancer gene signatures identified angiotensin II receptor blockers as potential therapies
Paper: KRAS mutant colorectal cancer gene signatures identified angiotensin II receptor blockers as potential therapies. Qing Wen, et al. Oncotarget. 2017 Jan 10;8(2):3206-3225. PMC5356876, F2

Caption: We observe that the MAPK/ERK pathway is highlighted in the 3 highest scoring networks. Members of the gene signature are highlighted in red.
